Organism: Homo sapiens
Source: PhosphoSitePlus regulatory sites

Modified sites with a known effect (5):
- T28 phosphorylation: AELLGADtQGSEFEF | function: molecular association, regulation | process: RNA stability, inhibited | protein binding: EST1A (induced) | note: important for NMD (nonsense-mediated mRNA decay) | PMID 21965535
- T151 phosphorylation: FCNGRGNtSGSHIVN | domain UPF1_Zn_bind | function: molecular association, regulation; protein conformation; enzymatic activity, induced | process: RNA stability, inhibited | protein binding: ELF4 (disrupted); UPF2 (disrupted); UPF3B (disrupted); CTIF (disrupted) | PMID 35675814
- S1089 phosphorylation: GLSQPELsQDSYLGD | function: molecular association, regulation | protein binding: SMG7 (induced) | PMID 21965535
- S1107 phosphorylation: SQIDVALsQDSTYQG | function: molecular association, regulation | process: RNA stability, inhibited | protein binding: SMG7 (induced); SMG5 (induced) | note: regulates nonsense-mediated RNA decay, phosphorylation blocked by MARVELD1;  important for NMD (nonsense-mediated mRNA decay); as apart of SMD-5:SMG-7 complex binding | PMID 21965535; 23826386
- S1116 phosphorylation: HGGVTGLsQY_____ | function: molecular association, regulation | other binding: RNA (induced) | note: marker for cellular NMD targets | PMID 25184677

Protein: UPF1 (UPF1 RNA helicase and ATPase)
Protein type: C2H2-type zinc finger protein; EC 3.6.1.-; EC 3.6.4.-; Hydrolase; RNA-binding
UniProt: Q92900
